ATP + L-Lysine <=> Diphosphate + (L-Lysyl)adenylate
KEGG reaction R13535

[Equation]
ATP + L-Lysine <=> Diphosphate + (L-Lysyl)adenylate

[Compounds]
- ATP (C00002, C10H16N5O13P3)
- Diphosphate (C00013, H4P2O7)
- L-Lysine (C00047, C6H14N2O2)
- (L-Lysyl)adenylate (C23065, C16H26N7O8P)

[Enzymes]
- L-lysine---[L-lysyl-carrier protein] ligase (EC 6.2.1.77)

[Comment]
- the first step of two-step reaction (see R13534, R13535+R13536)
